Regulated entity: CTSA
Type: protein
Organism: Homo sapiens
Identifier: P10619
Protein name: Lysosomal protective protein

Curated causal relations that act on it:
ACSS2 (Acetyl-coenzyme A synthetase, cytoplasmic) increases the expression of CTSA by transcriptional regulation.
  Evidence (PMID 28552616): Nucleus-Translocated ACSS2 Promotes Gene Transcription for Lysosomal Biogenesis and Autophagy A chromatin immunoprecipitation (ChIP) assay with antibodies against TFEB or ACSS2 demonstrated that glucose deprivation results in the binding of TFEB (Figure 3D) and ACSS2 (Figure 3E) to the promoter regions of CTSA, GBA, GUSB, and LAMP1 These results indicated that TFEB and ACSS2 are mutually required for their binding to the promoter regions of lysosomal genes. In line with these findings, glucose deprivation induced mRNA (Figure 3F) and protein (Figure 3G) expression for these lysosomal genes, which was largely abrogated by knockin of ACSS2 mutants

TFE3 (Transcription factor E3) increases the expression of CTSA by transcriptional regulation (indirect).
  Evidence (PMID 24448649): Overexpression of TFE3 in ARPE-19 cells increased the mRNA abundance of 16 of the 17 genes tested, including those encoding several subunits of the v-ATPase (ATP6V0B1, ATP6V0D1, ATP6V0D2, and ATP6V1C1), lysosomal transmembrane proteins (CD63, CLCN7, CLCN3, LAMP1, and MCOLN1), and lysosomal hydrolases (GAA, GBA, GLA, CTSA, CTSD, CTSF, CTSS, and HEXA) (Fig. 5A). Western blotting confirmed the increase in several lysosomal proteins including LAMP1, RagC (encoded by RRAGC), cathepsin D (encoded by CTSD), and ATP6V1C1 in TFE3-overexpressing cells (fig. S5A).

TFEB (Transcription factor EB) increases the expression of CTSA by transcriptional regulation.
  Evidence (PMID 28552616): Nucleus-Translocated ACSS2 Promotes Gene Transcription for Lysosomal Biogenesis and Autophagy A chromatin immunoprecipitation (ChIP) assay with antibodies against TFEB or ACSS2 demonstrated that glucose deprivation results in the binding of TFEB (Figure 3D) and ACSS2 (Figure 3E) to the promoter regions of CTSA, GBA, GUSB, and LAMP1 These results indicated that TFEB and ACSS2 are mutually required for their binding to the promoter regions of lysosomal genes. In line with these findings, glucose deprivation induced mRNA (Figure 3F) and protein (Figure 3G) expression for these lysosomal genes, which was largely abrogated by knockin of ACSS2 mutants